A compound

[Properties]
  Formula: C15H24NO11PR2(C5H8O6PR)n

[Reactions]
  ATP + L-Proline + tRNA(Pro) <=> AMP + Diphosphate + this compound (R03661, EC 6.1.1.15)

[Pathways]
  Aminoacyl-tRNA biosynthesis (map00970)

This compound is L-Prolyl-tRNA(Pro).
KEGG compound C02702

[Cross-references]
  PubChem: 5665
  ChEBI: 29154
